Isovaleryl-CoA (cpd01882) in ModelSEED biochemistry

formula C26H40N7O17P3S, charge -4, mass 848.0; SMILES CC(C)CC(=O)SCCNC(=O)CCNC(=O)[C@H](O)C(C)(C)COP(=O)([O-])OP(=O)([O-])OC[C@H]1O[C@@H](n2cnc3c(N)ncnc32)[C@H](O)[C@@H]1OP(=O)([O-])[O-]; InChIKey UYVZIWWBJMYRCD-ZMHDXICWSA-J

Synonyms: 3'-phosphonatoadenosine 5'-{3-[(3R)-3-hydroxy-2,2-dimethyl-4-{[3-({2-[(3-methylbutanoyl)sulfanyl]ethyl}amino)-3-oxopropyl]amino}-4-oxobutyl] diphosphate}; 3-Methylbutanoyl-CoA; 3-methylbutanoyl-CoA; 3-methylbutanoyl-CoA(4-); 3-methylbutyryl-CoA; IsovalCoA; S-(3-methylbutanoate) coenzyme A; iso-valeryl-CoA

KEGG C02939; MetaCyc ISOVALERYL-COA; ChEBI 57345; BiGG ivcoa

Formed in:
- NAD + CoA + 4MOP <=> NADH + CO2 + Isovaleryl-CoA (rxn01207, EC 1.2.1.25)
- FADH2 + Dimethylacryloyl-CoA => FAD + Isovaleryl-CoA (rxn02866, EC 1.3.8.4, 1.3.99.10)
- NADH + H+ + Dimethylacryloyl-CoA => NAD + Isovaleryl-CoA (rxn13659, EC 1.3.99.10)
- CoA + 4MOP + 2 Oxidizedferredoxin <=> CO2 + H+ + Isovaleryl-CoA + 2 Reducedferredoxin (rxn14152, EC 1.2.7.7)
- CoA + BCAA-dehydrogenase-3MB-DH-lipoyl <=> Isovaleryl-CoA + BCAA-dehydrogenase-DH-lipoyl (rxn19952, EC 2.3.1.168)
- CoA + 4MOP + 2 Oxidized-ferredoxins <=> CO2 + H+ + Isovaleryl-CoA + 2 Reduced-ferredoxins (rxn41888, EC 1.2.7.7)
- ATP + CoA + Isovaleric acid <=> PPi + AMP + Isovaleryl-CoA (rxn41914, EC 6.2.1.1)
- pivalyl-CoA <=> Isovaleryl-CoA (rxn47078)
Consumed in:
- Dihydrolipoamide + Isovaleryl-CoA <=> CoA + S-(3-Methylbutanoyl)-dihydrolipoamide (rxn02867, EC 2.3.1.168)
- 3 H+ + 3 Malonyl-CoA + Isovaleryl-CoA => 4 CoA + 3 CO2 + 3-Methyl-1-(2,4,6-trihydroxyphenyl)butan-1-one (rxn03637, EC 2.3.1.156)
- 12 NADPH + 17 H+ + 6 Malonyl-CoA + Isovaleryl-CoA <=> 5 H2O + 12 NADP + 7 CoA + 6 CO2 + fa11 (rxn05275)
- 10 NADPH + 14 H+ + 5 Malonyl-CoA + Isovaleryl-CoA <=> 4 H2O + 10 NADP + 6 CoA + 5 CO2 + fa3 (rxn05278)
- Isovaleryl-CoA + ACP <=> CoA + H+ + isovaleryl-ACP (rxn05383, EC 2.3.1.0)
- Isovaleryl-CoA + A <=> Dimethylacryloyl-CoA + AH2 (rxn06585, EC 1.3.8.4)
- Dihydrolipoamide + Isovaleryl-CoA <=> CoA + H+ + S-(3-Methylbutanoyl)-dihydrolipoamide-E (rxn06586, EC 2.3.1.168)
- Isovaleryl-CoA <=> Branched chain fatty acid (rxn06587)
- 11 NADPH + 16 H+ + 6 Malonyl-CoA + Isovaleryl-CoA <=> 5 H2O + 11 NADP + 7 CoA + 6 CO2 + Fatty acid (Iso-C17:1) (rxn10038)
- 2 NADPH + 3 H+ + Isovaleryl-CoA + Malonyl-acyl-carrierprotein- <=> H2O + 2 NADP + CoA + CO2 + Iso-C7:0 ACP (rxn13677, EC 2.3.1.41)
- 2 H+ + 2 Malonyl-CoA + Isovaleryl-CoA <=> 3 CoA + 2 CO2 + 6-isobutyl-4-hydroxy-2-pyrone (rxn24464, EC 2.3.1.-)
- 3 H+ + 3 Malonyl-CoA + Isovaleryl-CoA <=> 4 CoA + 3 CO2 + 6-(4-methyl-2-oxopentyl)-4-hydroxy-2-pyrone (rxn24465, EC 2.3.1.-)
- Isovaleryl-CoA + ETF-Oxidized <=> Dimethylacryloyl-CoA + ETF-Reduced (rxn26011, EC 1.3.8.-, 1.3.8.4)
- Isovaleryl-CoA + Electron-transferring flavoprotein <=> Dimethylacryloyl-CoA + Reduced electron-transferring flavoprotein (rxn39441)
- Isovaleryl-CoA + Enzyme N6-(dihydrolipoyl)lysine <=> CoA + S-(3-Methylbutanoyl)-dihydrolipoamide-E (rxn39442)
- S-Adenosyl-L-methionine + Isovaleryl-CoA => CoA + H+ + 5-Methylthioadenosine + N-Isovaleryl-L-homoserine lactone (rxn40302, EC 2.3.1.228)
- Isovaleryl-CoA + 3-acetylneosolaniol <=> CoA + 3-acetyl T-2 (rxn45337)
- H+ + Isovaleryl-CoA + oxidized [electron-transfer flavoprotein] <=> Dimethylacryloyl-CoA + Reduced electron-transferring flavoprotein (rxn48742)
- Isovaleryl-CoA + Malonyl-acyl-carrierprotein- <=> CoA + CO2 + H+ + 5-methyl-3-oxo-hexanoyl-ACP (rxn51519)
- Carnitine + Isovaleryl-CoA <=> CoA + O-3-methylbutanoyl-(R)-carnitine (rxn51997)
- O2 + 2-Oxoglutarate + Isovaleryl-CoA => CO2 + Succinate + 2-hydroxy-3-methylbutanoyl-CoA (rxn53736)
- H2O + Isovaleryl-CoA => CoA + H+ + Isovaleric acid (rxn56212)
- Isovaleryl-CoA + sucrose mono-4-isovalerate <=> CoA + sucrose-2,4-diisovalerate (rxn57256)
- Isovaleryl-CoA + sucrose-3-decanoyl-4-isovalerate <=> CoA + sucrose-3-decanoyl-4-isoveleroyl-3'-isovalerate (rxn57603)
- H+ + Isovaleryl-CoA + Malonyl-acyl-carrierprotein- <=> CoA + CO2 + a 5-methyl-3-oxohexanoyl-[acp] (rxn58191)
- Isovaleryl-CoA + sucrose-3-(2-methyl)butyryl-4-isovaleroyl-3'-isovalerate <=> CoA + sucrose-3-(2-methyl)butyryl-4-isovaleroyl-1'-isovaleroyl-3'-isovalerate (rxn58912)
- Isovaleryl-CoA + sucrose mono-4-isovalerate <=> CoA + sucrose-3,4-diisovalerate (rxn58923)
- Sucrose + Isovaleryl-CoA <=> CoA + sucrose mono-4-isovalerate (rxn59408)
- Isovaleryl-CoA + sucrose-3-(2-methylbutyryl)-4-isovalerate <=> CoA + sucrose-3-(2-methyl)butyryl-4-isovaleroyl-3'-isovalerate (rxn59755)
- Isovaleryl-CoA + sucrose-3-isobutanoyl-4-isovalerate <=> CoA + sucrose-3-isobutanoyl-4-isovaleroyl-3'-isovalerate (rxn60363)
- Isovaleryl-CoA + sucrose-3-lauroyl-4-isovalerate <=> CoA + sucrose-3-lauroyl-4-isovaleroyl-3'-isovalerate (rxn60518)